Pathway figure: n-Butanol pathway combinations
Paper: Metabolic engineering of Clostridium thermocellum for n-butanol production from cellulose. Liang Tian, et al. Biotechnol Biofuels. 2019;12:186. PMC6652007, Fig. 2

Caption: n-Butanol pathway combinations. Thl: thiolase (EC 2.3.1.9); Hbd: 3-hydroxybutyryl-CoA dehydrogenase (EC1.1.1.35); Crt: 3-hydroxybutyryl-CoA dehydratase (EC 4.2.1.55); PhaA: acetoacetyl-CoA thiolase/synthase; PhaB: 3-hydroxybutyryl-CoA dehydrogenase; PhaJ: PHA synthase; Bcd/Etf: butyryl-CoA dehydrogenase/electron transfer protein; Ter: trans-2-enoyl-CoA reductase (EC 1.3.1.44); Bad: butyraldehyde dehydrogenase (EC 1.2.1.57); Bdh: alcohol dehydrogenase (EC 1.1.1.1); AdhE2: bifunctional acetaldehyde dehydrogenase/alcohol dehydrogenase
